Pathway figure: G Protein-Coupled Receptors (GPCRs) and Calcium Signaling in Schizophrenia. Focus on GPCRs Activated by Neurotransmitters and Chemokines
Paper: The Role of G Protein-Coupled Receptors (GPCRs) and Calcium Signaling in Schizophrenia. Focus on GPCRs Activated by Neurotransmitters and Chemokines. Tomasz Boczek, et al. Cells. 2021 May;10(5):1228. PMC8155952, F4

Caption: The cholinergic system. The ligand (acetylcholine, carbachol, pilocarpine, etc.) binds muscarinic receptors (M1, M3, M5) to stimulate Ca2+ release from the ER via PLC-dependent signaling pathway or inhibits adenylyl cyclase when bound to M2 or M4 receptors.
